A KEGG ortholog group

## Functional classification
KEGG Orthology (KO) > Brite Hierarchies > Protein families: genetic information processing > Transcription factors
Transcription factors > Eukaryotic type > Basic helix-loop-helix (bHLH) > HLH domain only

Name of this ortholog: atypical basic helix-loop-helix transcription factor protein
KEGG ortholog K28364
Symbol: PRE, BNQ

## Genes in model organisms
Arabidopsis thaliana (thale cress): KDR, BS1, PRE5, BNQ3, BNQ2, PRE1
Oryza sativa japonica (Japanese rice): 107277392, 107278038, 107278079, BHLH170, ILI6, BHLH153, BHLH172, ILI2

## References
Castelain M et al. The non-DNA-binding bHLH transcription factor PRE3/bHLH135/ATBS1/TMO7 is involved in the regulation of light signaling pathway in Arabidopsis. Physiol Plant 145:450-60 (2012) PMID:22339648
Wang H et al. Regulation of Arabidopsis brassinosteroid signaling by atypical basic helix-loop-helix proteins. Plant Cell 21:3781-91 (2009) PMID:20023194
